RHEA:72855: dADP(in) + ADP(out) = dADP(out) + ADP(in)

Left side:
- dADP [dADP(3−)] (inside): CHEBI:57667; formula C10H12N5O9P2, charge -3; SMILES Nc1ncnc2c1ncn2[C@H]1C[C@H](O)[C@@H](COP(=O)([O-])OP(=O)([O-])[O-])O1
- ADP [ADP(3−)] (outside): CHEBI:456216; formula C10H12N5O10P2, charge -3; SMILES Nc1ncnc2c1ncn2[C@@H]1O[C@H](COP(=O)([O-])OP(=O)([O-])[O-])[C@@H](O)[C@H]1O
Right side:
- dADP [dADP(3−)] (outside): CHEBI:57667; formula C10H12N5O9P2, charge -3; SMILES Nc1ncnc2c1ncn2[C@H]1C[C@H](O)[C@@H](COP(=O)([O-])OP(=O)([O-])[O-])O1
- ADP [ADP(3−)] (inside): CHEBI:456216; formula C10H12N5O10P2, charge -3; SMILES Nc1ncnc2c1ncn2[C@@H]1O[C@H](COP(=O)([O-])OP(=O)([O-])[O-])[C@@H](O)[C@H]1O
Reaction SMILES (left to right): NC1=NC=NC2=C1N=CN2[C@H]1C[C@H](O)[C@@H](COP(=O)([O-])OP(=O)([O-])[O-])O1.NC1=NC=NC2=C1N=CN2[C@@H]1O[C@H](COP(=O)([O-])OP(=O)([O-])[O-])[C@@H](O)[C@H]1O>>NC1=NC=NC2=C1N=CN2[C@H]1C[C@H](O)[C@@H](COP(=O)([O-])OP(=O)([O-])[O-])O1.NC1=NC=NC2=C1N=CN2[C@@H]1O[C@H](COP(=O)([O-])OP(=O)([O-])[O-])[C@@H](O)[C@H]1O
Status: approved, transport across a membrane, chemically balanced.

Enzymes curated in Swiss-Prot (20 proteins, 9 organisms):
- Homo sapiens (Human): SLC25A24, Mitochondrial adenyl nucleotide antiporter SLC25A24 (Q6NUK1; experimental; PMID:15123600); SLC25A42, Mitochondrial coenzyme A transporter SLC25A42 (Q86VD7; experimental; PMID:19429682); SLC25A23, Mitochondrial adenyl nucleotide antiporter SLC25A23 (Q9BV35; experimental; PMID:15123600); SLC25A31, ADP/ATP translocase 4 (Q9H0C2; physiological direction left-to-right and right-to-left; experimental; PMID:15670820)
- Bos taurus (Bovine): SLC25A24, Mitochondrial adenyl nucleotide antiporter SLC25A24 (A5PJZ1; by similarity); SLC25A31, ADP/ATP translocase 4 (Q2YDD9; physiological direction left-to-right and right-to-left; by similarity)
- Danio rerio (Zebrafish) (Brachydanio rerio): slc25a42, Mitochondrial coenzyme A transporter SLC25A42 (Q0P483; by similarity); slc25a24, Mitochondrial adenyl nucleotide antiporter SLC25A24 (Q66L49; by similarity)
- Macaca fascicularis (Crab-eating macaque) (Cynomolgus monkey): SLC25A31, ADP/ATP translocase 4 (Q4R8M0; physiological direction left-to-right and right-to-left; by similarity)
- Mus musculus (Mouse): Slc25a31, ADP/ATP translocase 4 (Q3V132; physiological direction left-to-right and right-to-left; by similarity); Slc25a23, Mitochondrial adenyl nucleotide antiporter SLC25A23 (Q6GQS1; by similarity); Slc25a24, Mitochondrial adenyl nucleotide antiporter SLC25A24 (Q8BMD8; by similarity); Slc25a42, Mitochondrial coenzyme A transporter SLC25A42 (Q8R0Y8; by similarity)
- Oryctolagus cuniculus (Rabbit): SLC25A24, Mitochondrial adenyl nucleotide antiporter SLC25A24 (O18757; by similarity)
- Rattus norvegicus (Rat): Slc25a42, Mitochondrial coenzyme A transporter SLC25A42 (P0C546; by similarity)
- Xenopus laevis (African clawed frog): slc25a42, Mitochondrial coenzyme A transporter SLC25A42 (Q5PQ27; by similarity); slc25a24-b, Mitochondrial adenyl nucleotide antiporter SLC25A24-B (Q7T0U6; by similarity); slc25a24-a, Mitochondrial adenyl nucleotide antiporter SLC25A24-A (Q7ZY36; by similarity)
- Xenopus tropicalis (Western clawed frog) (Silurana tropicalis): slc25a42, Mitochondrial coenzyme A transporter SLC25A42 (Q05AQ3; by similarity); slc25a24, Mitochondrial adenyl nucleotide antiporter SLC25A24 (Q5XHA0; by similarity)

Literature: PMID:15123600, PMID:19429682, PMID:15670820
